Organism: Homo sapiens
Source: iPTMnet

Substrates (phosphorylation sites) (1):
- EIF4E (eukaryotic translation initiation factor 4E): S209 (RLIMS-P); T210 (RLIMS-P); PMID 7782349

Enzyme: PIK3C2A (phosphatidylinositol-4-phosphate 3-kinase catalytic subunit type 2 alpha)
